A lipid-related gene of Rattus norvegicus (LIPID MAPS Proteome Database).

Summary: receptor for oxidized low-density lipoprotein that may be involved in pathogenesis of hypertension as well as atherosclerosis [RGD, Feb 2006]
Function: Receptor that mediates the recognition, internalization and degradation of oxidatively modified low density lipoprotein (oxLDL) by vascular endothelial cells. OxLDL is a marker of atherosclerosis that induces vascular endothelial cell activation and dysfunction, resulting in pro-inflammatory responses, pro- oxidative conditions and apoptosis. Its association with oxLDL induces the activation of NF-kappa-B through an increased production of intracellular reactive oxygen and a variety of pro- atherogenic cellular responses including a reduction of nitric oxide (NO) release, monocyte adhesion and apoptosis. In addition to binding oxLDL, it acts as a receptor for the HSP70 protein involved in antigen cross-presentation to naive T-cells in dendritic cells, thereby participating in cell-mediated antigen cross-presentation. Also involved in inflammatory process, by acting as a leukocyte-adhesion molecule at the vascular interface in endotoxin-induced inflammation. Also acts as a receptor for advanced glycation end (AGE) products, activated platelets, monocytes, apoptotic cells and both Gram-negative and Gram- positive bacteria. {ECO:0000269 PubMed:12538855, ECO:0000269 PubMed:9837956}.
Induction: By hypertension. Up-regulated by shear stress, lipopolysaccharide and TNF-alpha in cultured vascular endothelial cells
Ptm: N-glycosylated
Similarity: Contains 1 C-type lectin domain. {ECO:0000255 PROSITE- ProRule:PRU00040}.
Subcellular Location: Cell membrane ; Lipid-anchor {ECO:0000250}. Cell membrane ; Single-pass type II membrane protein {ECO:0000250}. Membrane raft . Secreted . Note=A secreted form also exists. Localization to membrane rafts requires palmitoylation (By similarity)
Subunit: Homodimer; disulfide-linked. May form a hexamer composed of 3 homodimers. Interacts with HSP70 (By similarity)
Tissue Specificity: Predominantly expressed in lung and at lower level in kidney. Expressed in macrophages but not in vascular smooth muscle cells
KEGG pathways: Phagosome; PPAR signaling pathway
Reactome pathways: Cell surface interactions at the vascular wall; Hemostasis
GO function: carbohydrate binding (IEA); low-density lipoprotein receptor activity (TAS); receptor activity (TAS)
GO process: cell death (IMP); immune system process (IEA); inflammatory response (IMP); leukocyte cell-cell adhesion (IMP); lipoprotein metabolic process (IMP); response to hydrogen peroxide (IEP)
GO component: extracellular vesicular exosome (IEA); integral component of membrane (IEA); nucleus (IEA); plasma membrane (IEA); receptor complex (IEA)
Domains: C-type_lectin; C-type_lectin-like; C-type_lectin_fold

The entry described above is Olr1, oxidized low density lipoprotein (lectin-like) receptor 1 (Rattus norvegicus).